chloropyll b reductase (NOL, UniProt Q8LEU3)

Organism: Arabidopsis thaliana
EC: 1.1.1.294

Reactions catalysed:
7-hydroxy-chlorophyllide a => Chlorophyllide b
Chlorophyll b + Hydrogen Ion + NADPH => 7-hydroxy-chlorophyll a + NADP

Function:
Required for chlorophyll b degradation. Chlorophyll b, chlorophyllide b, pheophorbide b and pheophytin b can be used as substrates. Belongs to the chlorophyll catabolic enzymes (CCEs).